Pathway figure: Proposed 3-bromopyruvate mechanism of action: (1) 3-bromopyruvate enters cells through MCTs (mono-carboxylate transporters), which are overexpressed in many cancer cells
Paper: The Anticancer Drug 3-Bromopyruvate Induces DNA Damage Potentially Through Reactive Oxygen Species in Yeast and in Human Cancer Cells. Magdalena Cal, et al. Cells. 2020 May;9(5):1161. PMC7290944, F8

Caption: Proposed 3-bromopyruvate mechanism of action: (1) 3-bromopyruvate enters cells through MCTs (mono-carboxylate transporters), which are overexpressed in many cancer cells. (2) Following 3-BP entrance the molecule reacts with cysteine residues of proteins, leading to loss of tertiary structure and function []. 3-BP reacts with glycolysis enzymes hexokinase 2 (HKII) and glyceraldehyde 3-phosphate dehydrogenase (GAPDH), leading to depletion of ATP. Moreover, 3-BP inhibits succinate dehydrogenase (SDH), respiratory complex II, which oxidizes succinate to fumarate (3) [], which can lead to disruption of ATP synthesis and the electron transport chain causing electron leakage and generation of reactive oxygen species (ROS) (4) [,]. 3-BP reacts with the cysteine moiety in glutathione (GSH) (4), the main ROS scavenger, leading to its depletion and increase of ROS levels (5) [,]. In addition, 3-BP can cause inhibition of the pentose phosphate pathway (PPP) due to hindrance of glucose-6-phosphate formation (6), which in turn can lead to a fall in NADPH and further GSH depletion. dNTP levels could be decreased and PPP is a major source of dNTP precursors (7) []. ROS can enter the nucleus and cause oxidation of DNA bases and DNA breaks (8) []. DNA damage can be exacerbated by smaller dNTP pools, which are crucial for DNA repair and cell survival [,].
